Schematic presentation of JNK signaling pathway in cerebral ischemia/reperfusion injury
c-Jun N-Terminal Kinases (JNKs) in Myocardial and Cerebral Ischemia/Reperfusion Injury. Maria Shvedova, et al. Front Pharmacol. 2018;9:715. PMC6041399, Figure 1

Schematic presentation of JNK signaling pathway in cerebral ischemia/reperfusion injury. Reactive oxygen species (ROS) and nitric oxide (NO) eruption after ischemia/reperfusion cause activation of MAP kinase kinases MLK3 and ASK1 that can phosphorylate MAP kinase kinases MKK4/7. Exogenous NO, generated by exogenous NO donors, S-nitrosoglutathione (GSNO) and endogenous NO, generated by NO synthases, modulates ASK1 and MLK3 activity via its S-nitrosylation. JNK dephosphorylation by DUSP1 causes deactivation of this MAPK. Following activation, JNK translocates to the nucleus and modulates the function of AP-1 transcription factor, which induces a change in gene transcription, resulting in biological responses such as inflammation and/or apoptosis. MLK inhibitors K252a and CEP-1347, and JNK inhibitors SP600125, IQ-1S, and AS601245, block activities of MLK and phosphorylated JNK, respectively. Other stimulus and effects in the figure are listed in the text. GSNO, S-nitrosoglutathione; NO, nitric oxide; NOS, NO synthase; ASK1, apoptosis signal-regulated kinase 1; MLK, mixed-lineage kinase; SNO, S-nitrosylated sites of the ASK1 and MLK; MKK4/7, MAP kinase kinases 4/7; JNK, c-Jun-terminal kinase; p-JNK, phosphorylated JNK; JIP-1, JNK-interacting protein; Akt, protein kinase B; Bad, Bcl-2-associated death promoter; DUSP1, dual specificity protein phosphatase; FOXO3a, transcription factor of Forkhead family.

Candidate Homo sapiens genes, from OCR of the figure and alias matching: NOS1, BAD, DUSP1, BAX, FAS, HRK
